A KEGG ortholog group

Pathways:
  Cell cycle (map04110)
  Oocyte meiosis (map04114)
  p53 signaling pathway (map04115)
  PI3K-Akt signaling pathway (map04151)
  Cellular senescence (map04218)
  Hippo signaling pathway - fly (map04391)
  Cushing syndrome (map04934)
  Hepatitis B (map05161)
  Measles (map05162)
  Human papillomavirus infection (map05165)
  Human T-cell leukemia virus 1 infection (map05166)
  Epstein-Barr virus infection (map05169)
  Pathways in cancer (map05200)
  Viral carcinogenesis (map05203)
  MicroRNAs in cancer (map05206)
  Prostate cancer (map05215)
  Small cell lung cancer (map05222)
  Gastric cancer (map05226)

Diseases:
  Gastric cancer (H00018)
  Laryngeal cancer (H00055)

Functional classification:
  KEGG Orthology (KO) > Brite Hierarchies > Protein families: genetic information processing > DNA replication proteins
  KEGG Orthology (KO) > Brite Hierarchies > Protein families: genetic information processing > Chromosome and associated proteins
  DNA replication proteins > Eukaryotic type > DNA Replication Initiation Factors > CDK (cyclin dependent kinase)
  Chromosome and associated proteins > Eukaryotic type > Centrosome formation proteins > Cyclins

Name of this ortholog: G1/S-specific cyclin-E1
KEGG ortholog K06626
Symbol: CCNE

Genes in model organisms:
  Homo sapiens (human): CCNE1, CCNE2
  Mus musculus (house mouse): Ccne1, Ccne2
  Drosophila melanogaster (fruit fly): CycE
  Caenorhabditis elegans (nematode): cye-1
  Rattus norvegicus (rat): Ccne1, Ccne2
  Danio rerio (zebrafish): ccne1, ccne2

References:
  Moberg KH et al. Archipelago regulates Cyclin E levels in Drosophila and is mutated in human cancer cell lines. Nature 413:311-6 (2001) doi:10.1038/35095068
  Koff A et al. Human cyclin E, a new cyclin that interacts with two members of the CDC2 gene family. Cell 66:1217-28 (1991) PMID:1833068
